Genetic map and transcriptional regulation of the TOL pathway
The Crc Global Regulator Inhibits the Pseudomonas putida pWW0 Toluene/Xylene Assimilation Pathway by Repressing the Translation of Regulatory and Structural Genes. Renata Moreno, et al. J Biol Chem. 2010 Aug 6;285(32):24412-24419. PMC2915677, F1

Genetic map and transcriptional regulation of the TOL pathway. A, the enzymes encoded in the upper operon sequentially transform toluene or xylenes into benzoate or methylbenzoates, respectively. These are then transformed into acetate and pyruvate by the enzymes encoded in the meta operon. B, transcriptional regulation of the upper and meta operons. Structural genes (in gray), the regulatory genes xylS and xylR (in white), and the Pu, Pm, PS1, PS2, PR1, and PR2 promoters, are indicated. The activating (+) or repressing (−) effects of XylR and XylS are specified. Activation of Pu and PS1 by the XylR regulator requires the presence of an effector such as toluene, xylenes, or 3-methylbenzyl alcohol. To activate Pm, XylS must either bind to an aromatic effector (benzoate or methylbenzoates) or be expressed at high levels.
